IDI1 (SGD:S000006038)
GO-CAM causal activity model. Organism: Saccharomyces cerevisiae S288C.

Annotated activities:
- IDI1 has isopentenyl-diphosphate delta-isomerase activity [direct assay: PMID 2681212]
- IDI1 acts in trans, trans-farnesyl diphosphate biosynthetic process [direct assay: PMID 7858969]
Other statements:
- IDI1 (located in cytoplasm) [high throughput direct assay: PMID 14562095]
- IDI1 (located in cytosol) [high throughput direct assay: PMID 26928762]
- IDI1 (located in nucleus) [high throughput direct assay: PMID 14562095]